Zur regulon
Burkholderia sp. 383, RegPrecise 3

Biological process: Zinc homeostasis
Effector: Zinc ion, (Zn2+)
Regulator family: FUR
Regulator locus tag: Bcep18194_A5930
Regulog: Zur - Burkholderia
Regulator type: Transcription factor
Regulation mode: repressor
Size: 14 genes in 4 operons
Method: comparative genomics reconstruction; positions are relative to the first gene's start codon

Regulated operons:
- zur-znuA-znuC-znuB. Site: ACGGCGATACGTTATATCATCGC at -53 (score 6.1). Genes: zur (Bcep18194_A5930): Zinc uptake regulation protein Zur; znuA (Bcep18194_A5931): Zinc ABC transporter, periplasmic-binding protein ZnuA; znuC (Bcep18194_A5932): Zinc ABC transporter, ATP-binding protein ZnuC; znuB (Bcep18194_A5933): Zinc ABC transporter, inner membrane permease protein ZnuB.
- yciC-folE2-queD2-can2-pyrC2. Site: GAAATGATATGTTATATCGTTGC at -8 (score 6.1). Genes: yciC (Bcep18194_B0316): Putative metal chaperone, involved in Zn homeostasis, GTPase of COG0523 family; folE2 (Bcep18194_B0317): GTP cyclohydrolase I (EC 3.5.4.16) type 2; queD2 (Bcep18194_B0318): 6-pyruvoyl-tetrahydropterin synthase-like; can2 (Bcep18194_B0319): Carbonic anhydrase; pyrC2 (Bcep18194_B0320): Dihydroorotase (EC 3.5.2.3).
- omr1-fecE-fecC-fecD. Site: GAATTGATATTTTGTATCATCTG at -209 (score 5.3). Genes: omr1 (Bcep18194_A4489): Predicted zinc-related TonB-dependent outer membrane transporter; fecE (Bcep18194_A4490): Iron-siderophore ABC transport system, ATP-binding protein; fecC (Bcep18194_A4491): Iron-siderophore ABC transport system, substrate-binding protein; fecD (Bcep18194_A4492): Iron-siderophore ABC transport system, permease protein.
- omr. Site: GAAATGATATAACATATCATTTC at -182 (score 5.7). Genes: omr (Bcep18194_B1524): Predicted zinc-related TonB-dependent outer membrane transporter.
